Candidate Homo sapiens genes, from OCR of the figure and alias matching: HOXA11-AS, PDE4D, DOCK8, STAT3, NDUFA13, HOXA2, CDK4, CDK2, LATS1, DUSP5, EZH2, CDH1, PADI2

Caption: Schematic diagram that introduces in detail the molecular mechanisms, clinical values and cell phenotypes affected by HOXA11-AS in different tumor types, including (A) NSCLC, (B) HCC, (C) glioma, (D) CC, and (E) BC. ‘Upregulation’/‘downregulation’ indicates that the expression level of HOXA11-AS in such a tumor was increased/decreased compared with normal tissues. The gray arrows (‘bind’/‘sponge’) indicate that HOXA11-AS binds to the promoter region of a gene or, as a sponge, binds to a miRNA. The black arrows (‘Inf’) indicate that HOXA11-AS affects the phenotypes and the clinical characteristics of the cancer under consideration. The blue (‘Pro’)/green (‘In’) arrows indicate the promoting or inhibitory effects on the downstream genes, respectively. The purple arrows (‘Reg’) indicate the regulatory effects on the downstream pathway. NSCLC, non-small cell lung cancer; HCC, hepatocellular carcinoma; CRC, colorectal cancer; BC, breast cancer; HOXA11-AS, HOXA11 antisense RNA.
Paper: Recent advances in unraveling the molecular mechanisms and functions of HOXA11-AS in human cancers and other diseases. Cheng Wei, et al. Oncol Rep. 2020 Jun;43(6):1737-1754. PMC7160552, F2
Pathway figure: Schematic diagram that introduces in detail the molecular mechanisms, clinical values and cell phenotypes affected by HOXA11-AS in different tumor types, including (A) NSCLC, (B) HCC, (C) glioma, (D) CC, and (E) BC
